Pyruvate fermentation to lactate in Trachemys scripta elegans (Red-eared slider turtle) (Emys elegans)

Class: Fermentation

Sub-pathway: (S)-lactate from pyruvate
Step 1 of 1: L-lactate dehydrogenase A chain, gene LDHA, UniProt Q9PT43, EC 1.1.1.27
  (S)-lactate + NAD(+) <=> pyruvate + NADH + H(+) [RHEA:23444]
  Location: Cytoplasm
  Function: Interconverts simultaneously and stereospecifically pyruvate and lactate with concomitant interconversion of NADH and NAD(+).
  Evidence for the pathway: by similarity
Step 1 of 1: L-lactate dehydrogenase B chain, gene LDHB, UniProt Q9PT42, EC 1.1.1.27
  (S)-lactate + NAD(+) <=> pyruvate + NADH + H(+) [RHEA:23444]
  Location: Cytoplasm
  Function: Interconverts simultaneously and stereospecifically pyruvate and lactate with concomitant interconversion of NADH and NAD(+).
  Evidence for the pathway: by similarity
